Organism: Homo sapiens

Regulation collected from pathway and interaction resources:
1. BIRC6+RPS27A complex activates [this gene product] [SIGNOR; PMID 34199813]
2. BIRC6+UBA52 complex activates [this gene product] [SIGNOR; PMID 34199813]
3. BIRC6+UBB complex activates [this gene product] [SIGNOR; PMID 34199813]
4. BIRC6+UBC complex activates [this gene product] [SIGNOR; PMID 34199813]
5. RPS27A+UBE2A complex activates [this gene product] [SIGNOR; PMID 34199813]
6. RPS27A+UBE2B complex activates [this gene product] [SIGNOR; PMID 34199813]
7. RPS27A+UBE2C complex activates [this gene product] [SIGNOR; PMID 34199813]
8. RPS27A+UBE2D1 complex activates [this gene product] [SIGNOR; PMID 34199813]
9. RPS27A+UBE2D2 complex activates [this gene product] [SIGNOR; PMID 34199813]
10. RPS27A+UBE2D3 complex activates [this gene product] [SIGNOR; PMID 34199813]
11. RPS27A+UBE2D4 complex activates [this gene product] [SIGNOR; PMID 34199813]
12. RPS27A+UBE2E1 complex activates [this gene product] [SIGNOR; PMID 34199813]
13. RPS27A+UBE2E2 complex activates [this gene product] [SIGNOR; PMID 34199813]
14. RPS27A+UBE2E3 complex activates [this gene product] [SIGNOR; PMID 34199813]
15. RPS27A+UBE2G1 complex activates [this gene product] [SIGNOR; PMID 34199813]
16. RPS27A+UBE2G2 complex activates [this gene product] [SIGNOR; PMID 34199813]
17. RPS27A+UBE2H complex activates [this gene product] [SIGNOR; PMID 34199813]
18. RPS27A+UBE2I complex activates [this gene product] [SIGNOR; PMID 34199813]
19. RPS27A+UBE2J1 complex activates [this gene product] [SIGNOR; PMID 34199813]
20. RPS27A+UBE2J2 complex activates [this gene product] [SIGNOR; PMID 34199813]
21. RPS27A+UBE2K complex activates [this gene product] [SIGNOR; PMID 34199813]
22. RPS27A+UBE2L3 complex activates [this gene product] [SIGNOR; PMID 34199813]
23. RPS27A+UBE2L5 complex activates [this gene product] [SIGNOR; PMID 34199813]
24. RPS27A+UBE2L6 complex activates [this gene product] [SIGNOR; PMID 34199813]
25. RPS27A+UBE2M complex activates [this gene product] [SIGNOR; PMID 34199813]
26. RPS27A+UBE2N complex activates [this gene product] [SIGNOR; PMID 34199813]
27. RPS27A+UBE2NL complex activates [this gene product] [SIGNOR; PMID 34199813]
28. RPS27A+UBE2Q1 complex activates [this gene product] [SIGNOR; PMID 34199813]
29. RPS27A+UBE2Q2 complex activates [this gene product] [SIGNOR; PMID 34199813]
30. RPS27A+UBE2R2 complex activates [this gene product] [SIGNOR; PMID 34199813]
31. RPS27A+UBE2S complex activates [this gene product] [SIGNOR; PMID 34199813]
32. RPS27A+UBE2T complex activates [this gene product] [SIGNOR; PMID 34199813]
33. RPS27A+UBE2U complex activates [this gene product] [SIGNOR; PMID 34199813]
34. RPS27A+UBE2V1 complex activates [this gene product] [SIGNOR; PMID 34199813]
35. RPS27A+UBE2V2 complex activates [this gene product] [SIGNOR; PMID 34199813]
36. RPS27A+UBE2W complex activates [this gene product] [SIGNOR; PMID 34199813]
37. RPS27A+UBE2Z complex activates [this gene product] [SIGNOR; PMID 34199813]
38. UBA52+UBE2A complex activates [this gene product] [SIGNOR; PMID 34199813]
39. UBA52+UBE2B complex activates [this gene product] [SIGNOR; PMID 34199813]
40. UBA52+UBE2C complex activates [this gene product] [SIGNOR; PMID 34199813]
41. UBA52+UBE2D1 complex activates [this gene product] [SIGNOR; PMID 34199813]
42. UBA52+UBE2D2 complex activates [this gene product] [SIGNOR; PMID 34199813]
43. UBA52+UBE2D3 complex activates [this gene product] [SIGNOR; PMID 34199813]
44. UBA52+UBE2D4 complex activates [this gene product] [SIGNOR; PMID 34199813]
45. UBA52+UBE2E1 complex activates [this gene product] [SIGNOR; PMID 34199813]
46. UBA52+UBE2E2 complex activates [this gene product] [SIGNOR; PMID 34199813]
47. UBA52+UBE2E3 complex activates [this gene product] [SIGNOR; PMID 34199813]
48. UBA52+UBE2G1 complex activates [this gene product] [SIGNOR; PMID 34199813]
49. UBA52+UBE2G2 complex activates [this gene product] [SIGNOR; PMID 34199813]
50. UBA52+UBE2H complex activates [this gene product] [SIGNOR; PMID 34199813]
51. UBA52+UBE2I complex activates [this gene product] [SIGNOR; PMID 34199813]
52. UBA52+UBE2J1 complex activates [this gene product] [SIGNOR; PMID 34199813]
53. UBA52+UBE2J2 complex activates [this gene product] [SIGNOR; PMID 34199813]
54. UBA52+UBE2K complex activates [this gene product] [SIGNOR; PMID 34199813]
55. UBA52+UBE2L3 complex activates [this gene product] [SIGNOR; PMID 34199813]
56. UBA52+UBE2L5 complex activates [this gene product] [SIGNOR; PMID 34199813]
57. UBA52+UBE2L6 complex activates [this gene product] [SIGNOR; PMID 34199813]
58. UBA52+UBE2M complex activates [this gene product] [SIGNOR; PMID 34199813]
59. UBA52+UBE2N complex activates [this gene product] [SIGNOR; PMID 34199813]
60. UBA52+UBE2NL complex activates [this gene product] [SIGNOR; PMID 34199813]
61. UBA52+UBE2Q1 complex activates [this gene product] [SIGNOR; PMID 34199813]
62. UBA52+UBE2Q2 complex activates [this gene product] [SIGNOR; PMID 34199813]
63. UBA52+UBE2R2 complex activates [this gene product] [SIGNOR; PMID 34199813]
64. UBA52+UBE2S complex activates [this gene product] [SIGNOR; PMID 34199813]
65. UBA52+UBE2T complex activates [this gene product] [SIGNOR; PMID 34199813]
66. UBA52+UBE2U complex activates [this gene product] [SIGNOR; PMID 34199813]
67. UBA52+UBE2V1 complex activates [this gene product] [SIGNOR; PMID 34199813]
68. UBA52+UBE2V2 complex activates [this gene product] [SIGNOR; PMID 34199813]
69. UBA52+UBE2W complex activates [this gene product] [SIGNOR; PMID 34199813]
70. UBA52+UBE2Z complex activates [this gene product] [SIGNOR; PMID 34199813]
71. UBB+UBE2A complex activates [this gene product] [SIGNOR; PMID 34199813]
72. UBB+UBE2B complex activates [this gene product] [SIGNOR; PMID 34199813]
73. UBB+UBE2C complex activates [this gene product] [SIGNOR; PMID 34199813]
74. UBB+UBE2D1 complex activates [this gene product] [SIGNOR; PMID 34199813]
75. UBB+UBE2D2 complex activates [this gene product] [SIGNOR; PMID 34199813]
76. UBB+UBE2D3 complex activates [this gene product] [SIGNOR; PMID 34199813]
77. UBB+UBE2D4 complex activates [this gene product] [SIGNOR; PMID 34199813]
78. UBB+UBE2E1 complex activates [this gene product] [SIGNOR; PMID 34199813]
79. UBB+UBE2E2 complex activates [this gene product] [SIGNOR; PMID 34199813]
80. UBB+UBE2E3 complex activates [this gene product] [SIGNOR; PMID 34199813]
81. UBB+UBE2G1 complex activates [this gene product] [SIGNOR; PMID 34199813]
82. UBB+UBE2G2 complex activates [this gene product] [SIGNOR; PMID 34199813]
83. UBB+UBE2H complex activates [this gene product] [SIGNOR; PMID 34199813]
84. UBB+UBE2I complex activates [this gene product] [SIGNOR; PMID 34199813]
85. UBB+UBE2J1 complex activates [this gene product] [SIGNOR; PMID 34199813]
86. UBB+UBE2J2 complex activates [this gene product] [SIGNOR; PMID 34199813]
87. UBB+UBE2K complex activates [this gene product] [SIGNOR; PMID 34199813]
88. UBB+UBE2L3 complex activates [this gene product] [SIGNOR; PMID 34199813]
89. UBB+UBE2L5 complex activates [this gene product] [SIGNOR; PMID 34199813]
90. UBB+UBE2L6 complex activates [this gene product] [SIGNOR; PMID 34199813]
91. UBB+UBE2M complex activates [this gene product] [SIGNOR; PMID 34199813]
92. UBB+UBE2N complex activates [this gene product] [SIGNOR; PMID 34199813]
93. UBB+UBE2NL complex activates [this gene product] [SIGNOR; PMID 34199813]
94. UBB+UBE2Q1 complex activates [this gene product] [SIGNOR; PMID 34199813]
95. UBB+UBE2Q2 complex activates [this gene product] [SIGNOR; PMID 34199813]
96. UBB+UBE2R2 complex activates [this gene product] [SIGNOR; PMID 34199813]
97. UBB+UBE2S complex activates [this gene product] [SIGNOR; PMID 34199813]
98. UBB+UBE2T complex activates [this gene product] [SIGNOR; PMID 34199813]
99. UBB+UBE2U complex activates [this gene product] [SIGNOR; PMID 34199813]
100. UBB+UBE2V1 complex activates [this gene product] [SIGNOR; PMID 34199813]
101. UBB+UBE2V2 complex activates [this gene product] [SIGNOR; PMID 34199813]
102. UBB+UBE2W complex activates [this gene product] [SIGNOR; PMID 34199813]
103. UBB+UBE2Z complex activates [this gene product] [SIGNOR; PMID 34199813]
104. UBC+UBE2A complex activates [this gene product] [SIGNOR; PMID 34199813]
105. UBC+UBE2B complex activates [this gene product] [SIGNOR; PMID 34199813]
106. UBC+UBE2C complex activates [this gene product] [SIGNOR; PMID 34199813]
107. UBC+UBE2D1 complex activates [this gene product] [SIGNOR; PMID 34199813]
108. UBC+UBE2D2 complex activates [this gene product] [SIGNOR; PMID 34199813]
109. UBC+UBE2D3 complex activates [this gene product] [SIGNOR; PMID 34199813]
110. UBC+UBE2D4 complex activates [this gene product] [SIGNOR; PMID 34199813]
111. UBC+UBE2E1 complex activates [this gene product] [SIGNOR; PMID 34199813]
112. UBC+UBE2E2 complex activates [this gene product] [SIGNOR; PMID 34199813]
113. UBC+UBE2E3 complex activates [this gene product] [SIGNOR; PMID 34199813]
114. UBC+UBE2G1 complex activates [this gene product] [SIGNOR; PMID 34199813]
115. UBC+UBE2G2 complex activates [this gene product] [SIGNOR; PMID 34199813]
116. UBC+UBE2H complex activates [this gene product] [SIGNOR; PMID 34199813]
117. UBC+UBE2I complex activates [this gene product] [SIGNOR; PMID 34199813]
118. UBC+UBE2J1 complex activates [this gene product] [SIGNOR; PMID 34199813]
119. UBC+UBE2J2 complex activates [this gene product] [SIGNOR; PMID 34199813]
120. UBC+UBE2K complex activates [this gene product] [SIGNOR; PMID 34199813]
121. UBC+UBE2L3 complex activates [this gene product] [SIGNOR; PMID 34199813]
122. UBC+UBE2L5 complex activates [this gene product] [SIGNOR; PMID 34199813]
123. UBC+UBE2L6 complex activates [this gene product] [SIGNOR; PMID 34199813]
124. UBC+UBE2M complex activates [this gene product] [SIGNOR; PMID 34199813]
125. UBC+UBE2N complex activates [this gene product] [SIGNOR; PMID 34199813]
126. UBC+UBE2NL complex activates [this gene product] [SIGNOR; PMID 34199813]
127. UBC+UBE2Q1 complex activates [this gene product] [SIGNOR; PMID 34199813]
128. UBC+UBE2Q2 complex activates [this gene product] [SIGNOR; PMID 34199813]
129. UBC+UBE2R2 complex activates [this gene product] [SIGNOR; PMID 34199813]
130. UBC+UBE2S complex activates [this gene product] [SIGNOR; PMID 34199813]
131. UBC+UBE2T complex activates [this gene product] [SIGNOR; PMID 34199813]
132. UBC+UBE2U complex activates [this gene product] [SIGNOR; PMID 34199813]
133. UBC+UBE2V1 complex activates [this gene product] [SIGNOR; PMID 34199813]
134. UBC+UBE2V2 complex activates [this gene product] [SIGNOR; PMID 34199813]
135. UBC+UBE2W complex activates [this gene product] [SIGNOR; PMID 34199813]
136. UBC+UBE2Z complex activates [this gene product] [SIGNOR; PMID 34199813]
137. AR (Androgen receptor) regulates transcription of [this gene product] [HTRIdb; PMID 20610535]
138. E2F4 (Transcription factor E2F4) regulates transcription of [this gene product] [HTRIdb; PMID 17531812]
139. FOXP3 (Forkhead box protein P3) regulates transcription of [this gene product] [HTRIdb; PMID 20554955]
140. Binding partners, no direction known: BCOR [HINT, Lit-BM-17; PMID 23523425, 27705803]; BCORL1 [BioGRID, HINT, Lit-BM-17; PMID 27568929, 23523425, 22325352, 27705803]; CBX7 [HINT, IntAct; PMID 21282530, 33961781]; RING1 [HuRI, IntAct, Lit-BM-17; PMID 22493164, 22325352, 27705803]; RNF2 [HINT, HuRI, InnateDB, IntAct, Lit-BM-17; PMID 26151332, 24457600, 22493164, 22325352, 27705803]

Intercellular roles and location: intracellular

Target: PCGF3
Identifier: Q3KNV8
Protein name: Polycomb group RING finger protein 3